Increased the early premature depolarizations during repolarization leads to Heart failure
Key event relationship 3421, AOP-Wiki
Upstream event: Increased the early premature depolarizations during repolarization
Downstream event: Heart failure

Part of:
- Inhibition, Ether-a-go-go (ERG) Voltage-Gated Potassium Channel leading to heart failure (AOP 555)